Hepacam (MGI:MGI:1920177)
GO-CAM causal activity model. Organism: Mus musculus.

Annotated activities:
- Hepacam has protein binding; input Mlc1 [physical interaction: PMID 21419380]